ZNF470 (zinc finger protein 470)
Homo sapiens, CollecTRI2

Regulator class: DNA-binding transcription factor
Content: signed links from curated resources and from text mining of abstracts (ExTRI2); counts in brackets are statements of an increase or a decrease

Activated targets (1):
- COL2A1 (collagen type II alpha 1 chain): ExTRI2; PMID 15302581
